Relations of Homo sapiens DCST1 in Comparative Toxicogenomics Database, through Pathway Commons

DCST1 is affected by Resveratrol [PMID 23557933]; aflatoxin B1 [PMID 27153756]; diallyl disulfide [PMID 36758788]; silicon dioxide [PMID 25895662]; valproic acid [PMID 29154799].